MNXR203713: reaction in the MetaNetX namespace

Reaction: N(6)-((3R)-3,6-diaminohexanoyl)-L-lysyl-[protein] (MNXM1563533) + O2 (MNXM735438) + NADPH (MNXM738702) = N(6)-((3R)-3,6-diaminohexanoyl)-5-hydroxy-L-lysyl-[protein] (MNXM1563534) + NADP(+) (MNXM5) + H2O (WATER)
Not balanced or not checked.
Compounds:
- N(6)-((3R)-3,6-diaminohexanoyl)-L-lysyl-[protein] (MNXM1563533; rheaG:20131)
- O2 (MNXM735438; chebi:15379), O2, charge 0, SMILES O=O
- NADPH (MNXM738702; chebi:57783), C21H26N7O17P3, charge -4, SMILES NC(=O)C1=CN([C@@H]2O[C@H](COP(=O)([O-])OP(=O)([O-])OC[C@H]3O[C@@H](N4C=NC5=C4N=CN=C5N)[C@H](OP(=O)([O-])[O-])[C@@H]3O)[C@@H](O)[C@H]2O)C=CC1
- N(6)-((3R)-3,6-diaminohexanoyl)-5-hydroxy-L-lysyl-[protein] (MNXM1563534; rheaG:20132)
- NADP(+) (MNXM5; chebi:58349), C21H25N7O17P3, charge -3, SMILES NC(=O)C1=CC=C[N+]([C@@H]2O[C@H](COP(=O)([O-])OP(=O)([O-])OC[C@H]3O[C@@H](N4C=NC5=C4N=CN=C5N)[C@H](OP(=O)([O-])[O-])[C@@H]3O)[C@@H](O)[C@H]2O)=C1
- H2O (WATER; mnx:WATER), H2O, charge 0, SMILES [H]O[H]

The same reaction in each source database:
- Rhea 83439: N(6)-((3R)-3,6-diaminohexanoyl)-L-lysyl-[protein] + NADPH + O2 + H(+) = N(6)-((3R)-3,6-diaminohexanoyl)-5-hydroxy-L-lysyl-[protein] + NADP(+) + H2O
